ISYNA1, inositol-3-phosphate synthase 1 (Macaca mulatta)
========================================================

Lipid-related gene in the LIPID MAPS Proteome Database (LMP014274). Gene ID 719487. UniProt F7H6D2.

Alternate names: inositol-3-phosphate synthase 1;
Map Location: chromosome:19
KEGG pathways: Inositol phosphate metabolism; Metabolic pathways
GO function: inositol-3-phosphate synthase activity (IEA)
GO process: inositol biosynthetic process (IEA); phospholipid biosynthetic process (IEA)
Domains: Myo-inositol-1-phosphate synthase; Myo-inositol-1-phosphate synthase, GAPDH-like; NAD(P)-binding domain